Metabolic differences between normal and cancer cells are shown
O-GlcNAcylation and Metabolic Reprograming in Cancer. Paweł Jóźwiak, et al. Front Endocrinol (Lausanne). 2014;5:145. PMC4158873, F1

Metabolic differences between normal and cancer cells are shown. In normal cells, glucose is metabolized to pyruvate, which is completely oxidized to CO2 through the TCA cycle and the oxidative phosphorylation process in the mitochondria. Only if O2 is limited, pyruvate is metabolized to lactate. Cancer cells convert most glucose to lactate regardless of the availability of O2 (the Warburg effect). Secretion of lactate favors tumor progression. The increased glucose utilization through glycolytic pathway generates metabolic intermediates such as glucose-6-phosphate, which is used for the synthesis of nucleic acids through the pentose phosphate pathway. Glutamate produced during glutaminolysis serves as the major substrate to refuel the TCA cycle. Citrate-derived acetyl CoA is used for lipid production. The increased synthesis of nucleic acid and lipids promote proliferation and growth of cancer cells.
